MNXR182974: (S)-3-Hydroxyisobutyryl-CoA hydrolase

Reaction: (R)-3-hydroxy-2-methylpropanoate (MNXM1105920) + H(+) (MNXM1) + CoA (MNXM727276) = (R)-3-hydroxy-isobutanoyl-CoA (MNXM726149) + H2O (WATER)
Mass and charge balanced.
Compounds:
- (R)-3-hydroxy-2-methylpropanoate (MNXM1105920; chebi:141211), C4H7O3, charge -1, SMILES C[C@H](CO)C(=O)[O-]
- H(+) (MNXM1; mnx:PROTON), H, charge 1, SMILES [H+]
- CoA (MNXM727276; chebi:57287), C21H32N7O16P3S, charge -4, SMILES CC(C)(COP(=O)([O-])OP(=O)([O-])OC[C@H]1O[C@@H](N2C=NC3=C2N=CN=C3N)[C@H](O)[C@@H]1OP(=O)([O-])[O-])[C@@H](O)C(=O)NCCC(=O)NCCS
- (R)-3-hydroxy-isobutanoyl-CoA (MNXM726149; metacycM:CPD-12174), C25H38N7O18P3S, charge -4, SMILES C[C@H](CO)C(=O)SCCNC(=O)CCNC(=O)[C@H](O)C(C)(C)COP(=O)([O-])OP(=O)([O-])OC[C@H]1O[C@@H](N2C=NC3=C2N=CN=C3N)[C@H](O)[C@@H]1OP(=O)([O-])[O-]
- H2O (WATER; mnx:WATER), H2O, charge 0, SMILES [H]O[H]

The same reaction in each source database:
- ModelSEED rxn39480 ((S)-3-Hydroxyisobutyryl-CoA hydrolase): H2O + (S)-3-Hydroxyisobutyryl-CoA = CoA + H+ + (S)-3-Hydroxyisobutyrate
